SynGO synapse annotation of Rpl35a
GO-CAM causal activity model. Organism: Mus musculus.
Rationale: Suppl. Table S1 row 3392. Experimental description: "In-depth protein profiling of the postsynaptic density from mouse hippocampus using data-independent acquisition proteomics."

Annotated activities:
1. activity of Rpl35a [cell fractionation, mass spectrometry: PMID 25211037]
   occurs in: synapse (part of hippocampal formation) [PMID 25211037]

Gene products: Rpl35a